WP4725 (SBML model, repository egonw/lipidmaps-wp-curation)
Converted automatically from a diagram. The converter did not recognize some arrows, so a reaction below may stand for an inhibition or another kind of link.

Publication: PMID 20923771

This pathway is inspired by the Lipidmaps>Sphingolipids pathway [https://lipidmaps.org/resources/pathways/vanted.php]. Sphingolipids are a class of lipids, which act as signal transduction and cell recognition molecules. This pathway provides an overview of the different tail lengths (on the right), which are used to convert sphinganine to DH-ceramide. All products are annotated with a lipid-class identifier. The integrated pathway can be found [https://www.wikipathways.org/index.php/Pathway:WP4690 here]. This pathway was inferred from Mus musculus pathway [WP4344_107206.gpml] with a 92.0% conversion rate. New PW, homology converted
[ARROW:aa1a6] Invalid interaction type "ARROW" as an output from reaction. [ARROW:e8959] Invalid interaction type "ARROW" as an output from reaction. [Label:b59c1] Label cannot be part of reaction. Tranforming to Unknown [Complex:a6c1c] Empty element is invalid


Species
- CoA(18:0): symbol species_0; initial 0; CHEBI:15541
- SGMS1: symbol species_1; initial 0; Ensembl ENSG00000198964. Homology Mapping from Mus musculus to Homo sapiens: Original ID = L:208449
- ASAH1: symbol species_2; initial 0; Ensembl ENSG00000104763. Homology Mapping from Mus musculus to Homo sapiens: Original ID = S:Q9WV54
- CERS4: symbol species_3; initial 0; Ensembl ENSG00000090661. Homology Mapping from Mus musculus to Homo sapiens: Original ID = L:67260
- CoA(20:0): symbol species_4; initial 0; CHEBI:15527
- Sphinganine-1-phosphate: symbol species_5; initial 0
- CERS4: symbol species_6; initial 0; Ensembl ENSG00000090661. Homology Mapping from Mus musculus to Homo sapiens: Original ID = L:67260
- H2O: symbol species_7; initial 0; CHEBI:15377
- Palmitoyl-CoA: symbol species_8; initial 0. aka CoA(16:0)
- Ethanolamine-phosphate: symbol species_9; initial 0; PubChem 1015
- KDSR: symbol species_10; initial 0; Ensembl ENSG00000119537. Homology Mapping from Mus musculus to Homo sapiens: Original ID = S:Q6GV12
- SGPP1: symbol species_11; initial 0; Ensembl ENSG00000126821. Homology Mapping from Mus musculus to Homo sapiens: Original ID = S:Q9JI99
- DH-Ceramide: symbol species_12; initial 0
- CERK: symbol species_13; initial 0; Ensembl ENSG00000100422. Homology Mapping from Mus musculus to Homo sapiens: Original ID = L:223753
- Cer-1-P: symbol species_14; initial 0
- Serine: symbol species_15; initial 0; PubChem 5951
- SPTLC2: symbol species_16; initial 0; Ensembl ENSG00000100596. Homology Mapping from Mus musculus to Homo sapiens: Original ID = S:P97363
- NP Type B: symbol species_17; initial 0; OMIM:607616. NIEMANN-PICK DISEASE, TYPE B results from mutation in SMPD1 gene
- Hexadecanal: symbol species_18; initial 0
- 3-keto-sphinganine: symbol species_19; initial 0
- e9f31: symbol species_20; initial 0
- SPHK1: symbol species_21; initial 0; Ensembl ENSG00000176170. Homology Mapping from Mus musculus to Homo sapiens: Original ID = S:Q8CI15
- CoA(24:1): symbol species_22; initial 0; cas 88362-35-0. AKA "Coenzyme A, S-​(15Z)​-​15-​tetracosenoate"
- CERS2: symbol species_23; initial 0; Ensembl ENSG00000143418. Homology Mapping from Mus musculus to Homo sapiens: Original ID = L:76893
- Ppap2c: symbol species_24; initial 0
- Ceramide: symbol species_25; initial 0
- SGPL1: symbol species_26; initial 0; Ensembl ENSG00000166224. Homology Mapping from Mus musculus to Homo sapiens: Original ID = L:20397
- DH-SM: symbol species_27; initial 0
- SGPP2: symbol species_28; initial 0; Ensembl ENSG00000163082. Homology Mapping from Mus musculus to Homo sapiens: Original ID = S:Q810K3
- UGT8: symbol species_29; initial 0; Ensembl ENSG00000174607. Homology Mapping from Mus musculus to Homo sapiens: Original ID = L:22239
- da538: symbol species_30; initial 0
- SGMS2: symbol species_31; initial 0; Ensembl ENSG00000164023. Homology Mapping from Mus musculus to Homo sapiens: Original ID = L:74442
- CoA(24:1): symbol species_32; initial 0; cas 88362-35-0
- CoA(22:0): symbol species_33; initial 0; cas 24330-89-0
- CERS1: symbol species_34; initial 0; Ensembl ENSG00000223802. Homology Mapping from Mus musculus to Homo sapiens: Original ID = S:P27545
- CoA(26:1): symbol species_35; initial 0
- e69f4: symbol species_36; initial 0
- Sphingosine: symbol species_37; initial 0
- Glc-Cer: symbol species_38; initial 0
- 1-Hexadecenal: symbol species_39; initial 0
- a8e79: symbol species_40; initial 0
- feaff: symbol species_41; initial 0
- DH-Cer-1-P: symbol species_42; initial 0
- DEGS2: symbol species_43; initial 0; Ensembl ENSG00000168350. Homology Mapping from Mus musculus to Homo sapiens: Original ID = L:70059
- PLPP3: symbol species_44; initial 0; Ensembl ENSG00000162407. Homology Mapping from Mus musculus to Homo sapiens: Original ID = L:67916
- CoA(24:0): symbol species_45; initial 0; cas 24305-30-4
- UGCG: symbol species_46; initial 0; Ensembl ENSG00000148154. Homology Mapping from Mus musculus to Homo sapiens: Original ID = L:22234
- CoA(16:0): symbol species_47; initial 0
- fb07d: symbol species_48; initial 0
- SM: symbol species_49; initial 0
- Sphingosine-1-phosphate: symbol species_50; initial 0
- CoA(26:1): symbol species_51; initial 0
- CERS4: symbol species_52; initial 0; Ensembl ENSG00000090661. Homology Mapping from Mus musculus to Homo sapiens: Original ID = L:67260
- Gal-Cer: symbol species_53; initial 0
- SMPD1: symbol species_54; initial 0; Ensembl ENSG00000166311. Homology Mapping from Mus musculus to Homo sapiens: Original ID = L:20597
- DH-Gal-Cer: symbol species_55; initial 0
- SPHK2: symbol species_56; initial 0; Ensembl ENSG00000063176. Homology Mapping from Mus musculus to Homo sapiens: Original ID = S:Q9JIA7
- bfe17: symbol species_57; initial 0
- CERS3: symbol species_58; initial 0; Ensembl ENSG00000154227. Homology Mapping from Mus musculus to Homo sapiens: Original ID = S:Q1A3B0
- c7a3b: symbol species_59; initial 0
- SPTLC1: symbol species_60; initial 0; Ensembl ENSG00000090054. Homology Mapping from Mus musculus to Homo sapiens: Original ID = L:268656
- ATP: symbol species_61; initial 0; CHEBI:30616
- CoA(18:0): symbol species_62; initial 0; CHEBI:15541
- CoA(26:0): symbol species_63; initial 0; cas 99313-57-2. AKA "Coenzyme A, S-​hexacosanoate"
- CoA(22:0): symbol species_64; initial 0; cas 24330-89-0. AKA "Coenzyme A, S-​docosanoate"
- CoA(26:0): symbol species_65; initial 0; cas 99313-57-2
- CERS6: symbol species_66; initial 0; Ensembl ENSG00000172292. Homology Mapping from Mus musculus to Homo sapiens: Original ID = L:241447
- Sphinganine: symbol species_67; initial 0
- DH-Ceramide: symbol species_68; initial 0
- ADP: symbol species_69; initial 0; CHEBI:456216
- DH-Glc-Cer: symbol species_70; initial 0
- ce853: symbol species_71; initial 0
- CoA(16:0): symbol species_72; initial 0
- DEGS1: symbol species_73; initial 0; Ensembl ENSG00000143753. Homology Mapping from Mus musculus to Homo sapiens: Original ID = L:13244
- CoA(24:0): symbol species_74; initial 0; cas 24305-30-4. AKA "Coenzyme A, S-​(tetracosanoate)​"
- Ppap2a: symbol species_75; initial 0. No homologues found for original id L:19012
- CoA(20:0): symbol species_76; initial 0; CHEBI:15527

Reactions
1. idaad03b91 (biochemical reaction): bfe17 + Sphinganine => DH-Ceramide (species_68)
2. id204b067 (biochemical reaction): Ceramide => SM
   catalyst: a8e79
3. idf29bfd2c (biochemical reaction): Ceramide => Cer-1-P
   catalyst: CERK
4. efb40 (biochemical reaction): CoA(18:0) (species_62) => DH-Ceramide (species_12)
   catalyst: da538
5. idbdf2f556 (biochemical reaction): Sphingosine => Sphingosine-1-phosphate
   catalyst: ce853
6. idc444fee0 (biochemical reaction): DH-Ceramide (species_68) => DH-SM
   catalyst: a8e79
7. ca493 (biochemical reaction): CoA(26:0) (species_63) => DH-Ceramide (species_12)
   catalyst: CERS3
8. idbb8ae26 (biochemical reaction): Sphinganine-1-phosphate + H2O => Sphinganine
   catalyst: e9f31
   rhea 27515, PMID 11756451
9. id924ac751 (biochemical reaction): Ceramide => Sphingosine
   catalyst: ASAH1
10. id11c71881 (biochemical reaction): 3-keto-sphinganine => Sphinganine
   catalyst: KDSR
   rhea 22642
11. id6dd64cb8 (biochemical reaction): CoA(16:0) (species_47) => DH-Ceramide (species_12)
   catalyst: c7a3b
12. id6cf838b (biochemical reaction): Palmitoyl-CoA + Serine => 3-keto-sphinganine
   catalyst: e69f4
   rhea 14762
13. id9884255a (biochemical reaction): Ceramide => Glc-Cer
   catalyst: UGCG
14. idca8136b2 (biochemical reaction): DH-Ceramide (species_68) => Ceramide
   catalyst: fb07d
15. idc931ada7 (biochemical reaction): SM => Ceramide + NP Type B
   catalyst: SMPD1
16. id79689790 (biochemical reaction): DH-Ceramide (species_68) => DH-Glc-Cer
   catalyst: UGCG
17. idb9579e0d (biochemical reaction): Ceramide => Gal-Cer
   catalyst: UGT8
18. id7451d8ea (biochemical reaction): DH-Ceramide (species_68) => DH-Gal-Cer
   catalyst: UGT8
19. id96290d76 (biochemical reaction): Sphingosine-1-phosphate => 1-Hexadecenal + Ethanolamine-phosphate
   catalyst: SGPL1
20. idc2904d49 (biochemical reaction): Sphinganine-1-phosphate => Hexadecanal + Ethanolamine-phosphate
   catalyst: SGPL1
21. e27f1 (biochemical reaction): CoA(24:1) (species_22) => DH-Ceramide (species_12)
   catalyst: CERS2
22. cba2e (biochemical reaction): CoA(20:0) (species_76) => DH-Ceramide (species_12)
   catalyst: CERS4 (species_52)
23. af2e4 (biochemical reaction): CoA(24:0) (species_74) => DH-Ceramide (species_12)
   catalyst: CERS2
24. b5996 (biochemical reaction): CoA(22:0) (species_64) => DH-Ceramide (species_12)
   catalyst: CERS4 (species_52)
25. aa3b3 (biochemical reaction): CoA(26:1) (species_51) => DH-Ceramide (species_12)
   catalyst: CERS3
26. ide0bbc0c3 (biochemical reaction): Sphingosine-1-phosphate => Sphingosine
   catalyst: feaff
27. id82b82715 (biochemical reaction): Sphinganine + ATP => Sphinganine-1-phosphate + ADP
   catalyst: ce853
   rhea 15466
28. id9d280dab (biochemical reaction): DH-SM => DH-Ceramide (species_68) + NP Type B
   catalyst: SMPD1
29. id46848a70 (biochemical reaction): DH-Ceramide (species_68) => DH-Cer-1-P
   catalyst: CERK